L-isoleucine biosynthesis in Desulfovibrio desulfuricans (strain ATCC 27774 / DSM 6949 / MB)

Class: Amino-acid biosynthesis

Sub-pathway: L-isoleucine from 2-oxobutanoate
Step 2 of 4: Ketol-acid reductoisomerase (NADP(+)), gene ilvC (Ddes_1905), UniProt B8J2E2, EC 1.1.1.86
  (2R)-2,3-dihydroxy-3-methylbutanoate + NADP(+) = (2S)-2-acetolactate + NADPH + H(+) [RHEA:22068]
  (2R,3R)-2,3-dihydroxy-3-methylpentanoate + NADP(+) = (S)-2-ethyl-2-hydroxy-3-oxobutanoate + NADPH + H(+) [RHEA:13493]
  Cofactors: Mg(2+)
  Evidence for the pathway: by sequence model
